Relations of Homo sapiens PAG1 in PhosphoSitePlus, through Pathway Commons

PAG1 has its phosphorylation controlled by FYN [PMID 10790433, 16464493, 16493040, 16497976, 16946300, 17360941 and 23 more]; SRC [PMID 10790433, 16464493, 16493040, 16497976, 16946300, 17360941 and 23 more].